# Glycerol-3-phosphate dehydrogenase [NAD+], cytoplasmic (gene GPD1, UniProt Q5EA88, BMDBP00931) (part 18 of 47)

Organism: Bos taurus

## Pathways
De Novo Triacylglycerol Biosynthesis TG(14:0/16:0/20:2(11Z,14Z)) (SMP0072747); De Novo Triacylglycerol Biosynthesis TG(14:0/16:0/20:3(5Z,8Z,11Z)) (SMP0072748); De Novo Triacylglycerol Biosynthesis TG(14:0/16:0/20:3(8Z,11Z,14Z)) (SMP0072749); De Novo Triacylglycerol Biosynthesis TG(14:0/16:0/20:4(5Z,8Z,11Z,14Z)) (SMP0072750); De Novo Triacylglycerol Biosynthesis TG(14:0/16:0/20:4(8Z,11Z,14Z,17Z)) (SMP0072751); De Novo Triacylglycerol Biosynthesis TG(14:0/16:0/20:5(5Z,8Z,11Z,14Z,17Z)) (SMP0072752); De Novo Triacylglycerol Biosynthesis TG(14:0/16:0/22:0) (SMP0072753); De Novo Triacylglycerol Biosynthesis TG(14:0/16:0/22:1(13Z)) (SMP0072754); De Novo Triacylglycerol Biosynthesis TG(14:0/16:0/22:2(13Z,16Z)) (SMP0072755); De Novo Triacylglycerol Biosynthesis TG(14:0/16:0/22:4(7Z,10Z,13Z,16Z)) (SMP0072756); De Novo Triacylglycerol Biosynthesis TG(14:0/16:0/22:5(4Z,7Z,10Z,13Z,16Z)) (SMP0072757); De Novo Triacylglycerol Biosynthesis TG(14:0/16:0/22:5(7Z,10Z,13Z,16Z,19Z)) (SMP0072758); De Novo Triacylglycerol Biosynthesis TG(14:0/16:0/22:6(4Z,7Z,10Z,13Z,16Z,19Z)) (SMP0072759); De Novo Triacylglycerol Biosynthesis TG(14:0/16:0/24:0) (SMP0072760); De Novo Triacylglycerol Biosynthesis TG(14:0/16:0/24:1(15Z)) (SMP0072761); De Novo Triacylglycerol Biosynthesis TG(14:0/16:1(9Z)/16:1(9Z)) (SMP0072762); De Novo Triacylglycerol Biosynthesis TG(14:0/16:1(9Z)/18:0) (SMP0072763); De Novo Triacylglycerol Biosynthesis TG(14:0/16:1(9Z)/18:1(11Z)) (SMP0072764); De Novo Triacylglycerol Biosynthesis TG(14:0/16:1(9Z)/18:1(9Z)) (SMP0072765); De Novo Triacylglycerol Biosynthesis TG(14:0/16:1(9Z)/18:2(9Z,12Z)) (SMP0072766); De Novo Triacylglycerol Biosynthesis TG(14:0/16:1(9Z)/18:3(6Z,9Z,12Z)) (SMP0072767); De Novo Triacylglycerol Biosynthesis TG(14:0/16:1(9Z)/18:3(9Z,12Z,15Z)) (SMP0072768); De Novo Triacylglycerol Biosynthesis TG(14:0/16:1(9Z)/18:4(6Z,9Z,12Z,15Z)) (SMP0072769); De Novo Triacylglycerol Biosynthesis TG(14:0/16:1(9Z)/20:0) (SMP0072770); De Novo Triacylglycerol Biosynthesis TG(14:0/16:1(9Z)/20:1(11Z)) (SMP0072771); De Novo Triacylglycerol Biosynthesis TG(14:0/16:1(9Z)/20:2(11Z,14Z)) (SMP0072772); De Novo Triacylglycerol Biosynthesis TG(14:0/16:1(9Z)/20:3(5Z,8Z,11Z)) (SMP0072773); De Novo Triacylglycerol Biosynthesis TG(14:0/16:1(9Z)/20:3(8Z,11Z,14Z)) (SMP0072774); De Novo Triacylglycerol Biosynthesis TG(14:0/16:1(9Z)/20:4(5Z,8Z,11Z,14Z)) (SMP0072775); De Novo Triacylglycerol Biosynthesis TG(14:0/16:1(9Z)/20:4(8Z,11Z,14Z,17Z)) (SMP0072776); De Novo Triacylglycerol Biosynthesis TG(14:0/16:1(9Z)/20:5(5Z,8Z,11Z,14Z,17Z)) (SMP0072777); De Novo Triacylglycerol Biosynthesis TG(14:0/16:1(9Z)/22:0) (SMP0072778); De Novo Triacylglycerol Biosynthesis TG(14:0/16:1(9Z)/22:1(13Z)) (SMP0072779); De Novo Triacylglycerol Biosynthesis TG(14:0/16:1(9Z)/22:2(13Z,16Z)) (SMP0072780); De Novo Triacylglycerol Biosynthesis TG(14:0/16:1(9Z)/22:4(7Z,10Z,13Z,16Z)) (SMP0072781); De Novo Triacylglycerol Biosynthesis TG(14:0/16:1(9Z)/22:5(4Z,7Z,10Z,13Z,16Z)) (SMP0072782); De Novo Triacylglycerol Biosynthesis TG(14:0/16:1(9Z)/22:5(7Z,10Z,13Z,16Z,19Z)) (SMP0072783); De Novo Triacylglycerol Biosynthesis TG(14:0/16:1(9Z)/22:6(4Z,7Z,10Z,13Z,16Z,19Z)) (SMP0072784); De Novo Triacylglycerol Biosynthesis TG(14:0/16:1(9Z)/24:0) (SMP0072785); De Novo Triacylglycerol Biosynthesis TG(14:0/16:1(9Z)/24:1(15Z)) (SMP0072786); De Novo Triacylglycerol Biosynthesis TG(14:0/18:0/18:0) (SMP0072787); De Novo Triacylglycerol Biosynthesis TG(14:0/18:0/18:1(11Z)) (SMP0072788); De Novo Triacylglycerol Biosynthesis TG(14:0/18:0/18:1(9Z)) (SMP0072789); De Novo Triacylglycerol Biosynthesis TG(14:0/18:0/18:2(9Z,12Z)) (SMP0072790); De Novo Triacylglycerol Biosynthesis TG(14:0/18:0/18:3(6Z,9Z,12Z)) (SMP0072791); De Novo Triacylglycerol Biosynthesis TG(14:0/18:0/18:3(9Z,12Z,15Z)) (SMP0072792); De Novo Triacylglycerol Biosynthesis TG(14:0/18:0/18:4(6Z,9Z,12Z,15Z)) (SMP0072793); De Novo Triacylglycerol Biosynthesis TG(14:0/18:0/20:0) (SMP0072794); De Novo Triacylglycerol Biosynthesis TG(14:0/18:0/20:1(11Z)) (SMP0072795); De Novo Triacylglycerol Biosynthesis TG(14:0/18:0/20:2(11Z,14Z)) (SMP0072796); De Novo Triacylglycerol Biosynthesis TG(14:0/18:0/20:3(5Z,8Z,11Z)) (SMP0072797); De Novo Triacylglycerol Biosynthesis TG(14:0/18:0/20:3(8Z,11Z,14Z)) (SMP0072798); De Novo Triacylglycerol Biosynthesis TG(14:0/18:0/20:4(5Z,8Z,11Z,14Z)) (SMP0072799); De Novo Triacylglycerol Biosynthesis TG(14:0/18:0/20:4(8Z,11Z,14Z,17Z)) (SMP0072800); De Novo Triacylglycerol Biosynthesis TG(14:0/18:0/20:5(5Z,8Z,11Z,14Z,17Z)) (SMP0072801); De Novo Triacylglycerol Biosynthesis TG(14:0/18:0/22:0) (SMP0072802); De Novo Triacylglycerol Biosynthesis TG(14:0/18:0/22:1(13Z)) (SMP0072803); De Novo Triacylglycerol Biosynthesis TG(14:0/18:0/22:2(13Z,16Z)) (SMP0072804); De Novo Triacylglycerol Biosynthesis TG(14:0/18:0/22:4(7Z,10Z,13Z,16Z)) (SMP0072805); De Novo Triacylglycerol Biosynthesis TG(14:0/18:0/22:5(4Z,7Z,10Z,13Z,16Z)) (SMP0072806); De Novo Triacylglycerol Biosynthesis TG(14:0/18:0/22:5(7Z,10Z,13Z,16Z,19Z)) (SMP0072807); De Novo Triacylglycerol Biosynthesis TG(14:0/18:0/22:6(4Z,7Z,10Z,13Z,16Z,19Z)) (SMP0072808); De Novo Triacylglycerol Biosynthesis TG(14:0/18:0/24:0) (SMP0072809); De Novo Triacylglycerol Biosynthesis TG(14:0/18:0/24:1(15Z)) (SMP0072810); De Novo Triacylglycerol Biosynthesis TG(14:0/18:1(11Z)/18:1(11Z)) (SMP0072811); De Novo Triacylglycerol Biosynthesis TG(14:0/18:1(11Z)/18:1(9Z)) (SMP0072812); De Novo Triacylglycerol Biosynthesis TG(14:0/18:1(11Z)/18:2(9Z,12Z)) (SMP0072813); De Novo Triacylglycerol Biosynthesis TG(14:0/18:1(11Z)/18:3(6Z,9Z,12Z)) (SMP0072814); De Novo Triacylglycerol Biosynthesis TG(14:0/18:1(11Z)/18:3(9Z,12Z,15Z)) (SMP0072815); De Novo Triacylglycerol Biosynthesis TG(14:0/18:1(11Z)/18:4(6Z,9Z,12Z,15Z)) (SMP0072816); De Novo Triacylglycerol Biosynthesis TG(14:0/18:1(11Z)/20:0) (SMP0072817); De Novo Triacylglycerol Biosynthesis TG(14:0/18:1(11Z)/20:1(11Z)) (SMP0072818); De Novo Triacylglycerol Biosynthesis TG(14:0/18:1(11Z)/20:2(11Z,14Z)) (SMP0072819); De Novo Triacylglycerol Biosynthesis TG(14:0/18:1(11Z)/20:3(5Z,8Z,11Z)) (SMP0072820); De Novo Triacylglycerol Biosynthesis TG(14:0/18:1(11Z)/20:3(8Z,11Z,14Z)) (SMP0072821); De Novo Triacylglycerol Biosynthesis TG(14:0/18:1(11Z)/20:4(5Z,8Z,11Z,14Z)) (SMP0072822); De Novo Triacylglycerol Biosynthesis TG(14:0/18:1(11Z)/20:4(8Z,11Z,14Z,17Z)) (SMP0072823); De Novo Triacylglycerol Biosynthesis TG(14:0/18:1(11Z)/20:5(5Z,8Z,11Z,14Z,17Z)) (SMP0072824); De Novo Triacylglycerol Biosynthesis TG(14:0/18:1(11Z)/22:0) (SMP0072825); De Novo Triacylglycerol Biosynthesis TG(14:0/18:1(11Z)/22:1(13Z)) (SMP0072826); De Novo Triacylglycerol Biosynthesis TG(14:0/18:1(11Z)/22:2(13Z,16Z)) (SMP0072827); De Novo Triacylglycerol Biosynthesis TG(14:0/18:1(11Z)/22:4(7Z,10Z,13Z,16Z)) (SMP0072828); De Novo Triacylglycerol Biosynthesis TG(14:0/18:1(11Z)/22:5(4Z,7Z,10Z,13Z,16Z)) (SMP0072829); De Novo Triacylglycerol Biosynthesis TG(14:0/18:1(11Z)/22:5(7Z,10Z,13Z,16Z,19Z)) (SMP0072830); De Novo Triacylglycerol Biosynthesis TG(14:0/18:1(11Z)/22:6(4Z,7Z,10Z,13Z,16Z,19Z)) (SMP0072831); De Novo Triacylglycerol Biosynthesis TG(14:0/18:1(11Z)/24:0) (SMP0072832); De Novo Triacylglycerol Biosynthesis TG(14:0/18:1(11Z)/24:1(15Z)) (SMP0072833); De Novo Triacylglycerol Biosynthesis TG(14:0/18:1(9Z)/18:1(9Z)) (SMP0072834); De Novo Triacylglycerol Biosynthesis TG(14:0/18:1(9Z)/18:2(9Z,12Z)) (SMP0072835); De Novo Triacylglycerol Biosynthesis TG(14:0/18:1(9Z)/18:3(6Z,9Z,12Z)) (SMP0072836); De Novo Triacylglycerol Biosynthesis TG(14:0/18:1(9Z)/18:3(9Z,12Z,15Z)) (SMP0072837); De Novo Triacylglycerol Biosynthesis TG(14:0/18:1(9Z)/18:4(6Z,9Z,12Z,15Z)) (SMP0072838); De Novo Triacylglycerol Biosynthesis TG(14:0/18:1(9Z)/20:0) (SMP0072839); De Novo Triacylglycerol Biosynthesis TG(14:0/18:1(9Z)/20:1(11Z)) (SMP0072840); De Novo Triacylglycerol Biosynthesis TG(14:0/18:1(9Z)/20:2(11Z,14Z)) (SMP0072841); De Novo Triacylglycerol Biosynthesis TG(14:0/18:1(9Z)/20:3(5Z,8Z,11Z)) (SMP0072842); De Novo Triacylglycerol Biosynthesis TG(14:0/18:1(9Z)/20:3(8Z,11Z,14Z)) (SMP0072843); De Novo Triacylglycerol Biosynthesis TG(14:0/18:1(9Z)/20:4(5Z,8Z,11Z,14Z)) (SMP0072844); De Novo Triacylglycerol Biosynthesis TG(14:0/18:1(9Z)/20:4(8Z,11Z,14Z,17Z)) (SMP0072845); De Novo Triacylglycerol Biosynthesis TG(14:0/18:1(9Z)/20:5(5Z,8Z,11Z,14Z,17Z)) (SMP0072846); De Novo Triacylglycerol Biosynthesis TG(14:0/18:1(9Z)/22:0) (SMP0072847); De Novo Triacylglycerol Biosynthesis TG(14:0/18:1(9Z)/22:1(13Z)) (SMP0072848); De Novo Triacylglycerol Biosynthesis TG(14:0/18:1(9Z)/22:2(13Z,16Z)) (SMP0072849); De Novo Triacylglycerol Biosynthesis TG(14:0/18:1(9Z)/22:4(7Z,10Z,13Z,16Z)) (SMP0072850); De Novo Triacylglycerol Biosynthesis TG(14:0/18:1(9Z)/22:5(4Z,7Z,10Z,13Z,16Z)) (SMP0072851); De Novo Triacylglycerol Biosynthesis TG(14:0/18:1(9Z)/22:5(7Z,10Z,13Z,16Z,19Z)) (SMP0072852); De Novo Triacylglycerol Biosynthesis TG(14:0/18:1(9Z)/22:6(4Z,7Z,10Z,13Z,16Z,19Z)) (SMP0072853); De Novo Triacylglycerol Biosynthesis TG(14:0/18:1(9Z)/24:0) (SMP0072854); De Novo Triacylglycerol Biosynthesis TG(14:0/18:1(9Z)/24:1(15Z)) (SMP0072855); De Novo Triacylglycerol Biosynthesis TG(14:0/18:2(9Z,12Z)/18:2(9Z,12Z)) (SMP0072856); De Novo Triacylglycerol Biosynthesis TG(14:0/18:2(9Z,12Z)/18:3(6Z,9Z,12Z)) (SMP0072857); De Novo Triacylglycerol Biosynthesis TG(14:0/18:2(9Z,12Z)/18:3(9Z,12Z,15Z)) (SMP0072858); De Novo Triacylglycerol Biosynthesis TG(14:0/18:2(9Z,12Z)/18:4(6Z,9Z,12Z,15Z)) (SMP0072859); De Novo Triacylglycerol Biosynthesis TG(14:0/18:2(9Z,12Z)/20:0) (SMP0072860); De Novo Triacylglycerol Biosynthesis TG(14:0/18:2(9Z,12Z)/20:1(11Z)) (SMP0072861); De Novo Triacylglycerol Biosynthesis TG(14:0/18:2(9Z,12Z)/20:2(11Z,14Z)) (SMP0072862); De Novo Triacylglycerol Biosynthesis TG(14:0/18:2(9Z,12Z)/20:3(5Z,8Z,11Z)) (SMP0072863); De Novo Triacylglycerol Biosynthesis TG(14:0/18:2(9Z,12Z)/20:3(8Z,11Z,14Z)) (SMP0072864); De Novo Triacylglycerol Biosynthesis TG(14:0/18:2(9Z,12Z)/20:4(5Z,8Z,11Z,14Z)) (SMP0072865); De Novo Triacylglycerol Biosynthesis TG(14:0/18:2(9Z,12Z)/20:4(8Z,11Z,14Z,17Z)) (SMP0072866); De Novo Triacylglycerol Biosynthesis TG(14:0/18:2(9Z,12Z)/20:5(5Z,8Z,11Z,14Z,17Z)) (SMP0072867); De Novo Triacylglycerol Biosynthesis TG(14:0/18:2(9Z,12Z)/22:0) (SMP0072868); De Novo Triacylglycerol Biosynthesis TG(14:0/18:2(9Z,12Z)/22:1(13Z)) (SMP0072869); De Novo Triacylglycerol Biosynthesis TG(14:0/18:2(9Z,12Z)/22:2(13Z,16Z)) (SMP0072870); De Novo Triacylglycerol Biosynthesis TG(14:0/18:2(9Z,12Z)/22:4(7Z,10Z,13Z,16Z)) (SMP0072871); De Novo Triacylglycerol Biosynthesis TG(14:0/18:2(9Z,12Z)/22:5(4Z,7Z,10Z,13Z,16Z)) (SMP0072872); De Novo Triacylglycerol Biosynthesis TG(14:0/18:2(9Z,12Z)/22:5(7Z,10Z,13Z,16Z,19Z)) (SMP0072873); De Novo Triacylglycerol Biosynthesis TG(14:0/18:2(9Z,12Z)/22:6(4Z,7Z,10Z,13Z,16Z,19Z)) (SMP0072874); De Novo Triacylglycerol Biosynthesis TG(14:0/18:2(9Z,12Z)/24:0) (SMP0072875); De Novo Triacylglycerol Biosynthesis TG(14:0/18:2(9Z,12Z)/24:1(15Z)) (SMP0072876); De Novo Triacylglycerol Biosynthesis TG(14:0/18:3(6Z,9Z,12Z)/18:3(6Z,9Z,12Z)) (SMP0072877); De Novo Triacylglycerol Biosynthesis TG(14:0/18:3(6Z,9Z,12Z)/18:3(9Z,12Z,15Z)) (SMP0072878); De Novo Triacylglycerol Biosynthesis TG(14:0/18:3(6Z,9Z,12Z)/18:4(6Z,9Z,12Z,15Z)) (SMP0072879); De Novo Triacylglycerol Biosynthesis TG(14:0/18:3(6Z,9Z,12Z)/20:0) (SMP0072880); De Novo Triacylglycerol Biosynthesis TG(14:0/18:3(6Z,9Z,12Z)/20:1(11Z)) (SMP0072881); De Novo Triacylglycerol Biosynthesis TG(14:0/18:3(6Z,9Z,12Z)/20:2(11Z,14Z)) (SMP0072882); De Novo Triacylglycerol Biosynthesis TG(14:0/18:3(6Z,9Z,12Z)/20:3(5Z,8Z,11Z)) (SMP0072883); De Novo Triacylglycerol Biosynthesis TG(14:0/18:3(6Z,9Z,12Z)/20:3(8Z,11Z,14Z)) (SMP0072884); De Novo Triacylglycerol Biosynthesis TG(14:0/18:3(6Z,9Z,12Z)/20:4(5Z,8Z,11Z,14Z)) (SMP0072885); De Novo Triacylglycerol Biosynthesis TG(14:0/18:3(6Z,9Z,12Z)/20:4(8Z,11Z,14Z,17Z)) (SMP0072886); De Novo Triacylglycerol Biosynthesis TG(14:0/18:3(6Z,9Z,12Z)/20:5(5Z,8Z,11Z,14Z,17Z)) (SMP0072887); De Novo Triacylglycerol Biosynthesis TG(14:0/18:3(6Z,9Z,12Z)/22:0) (SMP0072888); De Novo Triacylglycerol Biosynthesis TG(14:0/18:3(6Z,9Z,12Z)/22:1(13Z)) (SMP0072889); De Novo Triacylglycerol Biosynthesis TG(14:0/18:3(6Z,9Z,12Z)/22:2(13Z,16Z)) (SMP0072890); De Novo Triacylglycerol Biosynthesis TG(14:0/18:3(6Z,9Z,12Z)/22:4(7Z,10Z,13Z,16Z)) (SMP0072891); De Novo Triacylglycerol Biosynthesis TG(14:0/18:3(6Z,9Z,12Z)/22:5(4Z,7Z,10Z,13Z,16Z)) (SMP0072892); De Novo Triacylglycerol Biosynthesis TG(14:0/18:3(6Z,9Z,12Z)/22:5(7Z,10Z,13Z,16Z,19Z)) (SMP0072893); De Novo Triacylglycerol Biosynthesis TG(14:0/18:3(6Z,9Z,12Z)/22:6(4Z,7Z,10Z,13Z,16Z,19Z)) (SMP0072894); De Novo Triacylglycerol Biosynthesis TG(14:0/18:3(6Z,9Z,12Z)/24:0) (SMP0072895); De Novo Triacylglycerol Biosynthesis TG(14:0/18:3(6Z,9Z,12Z)/24:1(15Z)) (SMP0072896); De Novo Triacylglycerol Biosynthesis TG(14:0/18:3(9Z,12Z,15Z)/18:3(9Z,12Z,15Z)) (SMP0072897); De Novo Triacylglycerol Biosynthesis TG(14:0/18:3(9Z,12Z,15Z)/18:4(6Z,9Z,12Z,15Z)) (SMP0072898); De Novo Triacylglycerol Biosynthesis TG(14:0/18:3(9Z,12Z,15Z)/20:0) (SMP0072899); De Novo Triacylglycerol Biosynthesis TG(14:0/18:3(9Z,12Z,15Z)/20:1(11Z)) (SMP0072900); De Novo Triacylglycerol Biosynthesis TG(14:0/18:3(9Z,12Z,15Z)/20:2(11Z,14Z)) (SMP0072901); De Novo Triacylglycerol Biosynthesis TG(14:0/18:3(9Z,12Z,15Z)/20:3(5Z,8Z,11Z)) (SMP0072902); De Novo Triacylglycerol Biosynthesis TG(14:0/18:3(9Z,12Z,15Z)/20:3(8Z,11Z,14Z)) (SMP0072903); De Novo Triacylglycerol Biosynthesis TG(14:0/18:3(9Z,12Z,15Z)/20:4(5Z,8Z,11Z,14Z)) (SMP0072904); De Novo Triacylglycerol Biosynthesis TG(14:0/18:3(9Z,12Z,15Z)/20:4(8Z,11Z,14Z,17Z)) (SMP0072905); De Novo Triacylglycerol Biosynthesis TG(14:0/18:3(9Z,12Z,15Z)/20:5(5Z,8Z,11Z,14Z,17Z)) (SMP0072906); De Novo Triacylglycerol Biosynthesis TG(14:0/18:3(9Z,12Z,15Z)/22:0) (SMP0072907); De Novo Triacylglycerol Biosynthesis TG(14:0/18:3(9Z,12Z,15Z)/22:1(13Z)) (SMP0072908); De Novo Triacylglycerol Biosynthesis TG(14:0/18:3(9Z,12Z,15Z)/22:2(13Z,16Z)) (SMP0072909); De Novo Triacylglycerol Biosynthesis TG(14:0/18:3(9Z,12Z,15Z)/22:4(7Z,10Z,13Z,16Z)) (SMP0072910); De Novo Triacylglycerol Biosynthesis TG(14:0/18:3(9Z,12Z,15Z)/22:5(4Z,7Z,10Z,13Z,16Z)) (SMP0072911); De Novo Triacylglycerol Biosynthesis TG(14:0/18:3(9Z,12Z,15Z)/22:5(7Z,10Z,13Z,16Z,19Z)) (SMP0072912); De Novo Triacylglycerol Biosynthesis TG(14:0/18:3(9Z,12Z,15Z)/22:6(4Z,7Z,10Z,13Z,16Z,19Z)) (SMP0072913); De Novo Triacylglycerol Biosynthesis TG(14:0/18:3(9Z,12Z,15Z)/24:0) (SMP0072914); De Novo Triacylglycerol Biosynthesis TG(14:0/18:3(9Z,12Z,15Z)/24:1(15Z)) (SMP0072915); De Novo Triacylglycerol Biosynthesis TG(14:0/18:4(6Z,9Z,12Z,15Z)/18:4(6Z,9Z,12Z,15Z)) (SMP0072916); De Novo Triacylglycerol Biosynthesis TG(14:0/18:4(6Z,9Z,12Z,15Z)/20:0) (SMP0072917); De Novo Triacylglycerol Biosynthesis TG(14:0/18:4(6Z,9Z,12Z,15Z)/20:1(11Z)) (SMP0072918); De Novo Triacylglycerol Biosynthesis TG(14:0/18:4(6Z,9Z,12Z,15Z)/20:2(11Z,14Z)) (SMP0072919); De Novo Triacylglycerol Biosynthesis TG(14:0/18:4(6Z,9Z,12Z,15Z)/20:3(5Z,8Z,11Z)) (SMP0072920); De Novo Triacylglycerol Biosynthesis TG(14:0/18:4(6Z,9Z,12Z,15Z)/20:3(8Z,11Z,14Z)) (SMP0072921); De Novo Triacylglycerol Biosynthesis TG(14:0/18:4(6Z,9Z,12Z,15Z)/20:4(5Z,8Z,11Z,14Z)) (SMP0072922); De Novo Triacylglycerol Biosynthesis TG(14:0/18:4(6Z,9Z,12Z,15Z)/20:4(8Z,11Z,14Z,17Z)) (SMP0072923); De Novo Triacylglycerol Biosynthesis TG(14:0/18:4(6Z,9Z,12Z,15Z)/20:5(5Z,8Z,11Z,14Z,17Z)) (SMP0072924); De Novo Triacylglycerol Biosynthesis TG(14:0/18:4(6Z,9Z,12Z,15Z)/22:0) (SMP0072925); De Novo Triacylglycerol Biosynthesis TG(14:0/18:4(6Z,9Z,12Z,15Z)/22:1(13Z)) (SMP0072926); De Novo Triacylglycerol Biosynthesis TG(14:0/18:4(6Z,9Z,12Z,15Z)/22:2(13Z,16Z)) (SMP0072927); De Novo Triacylglycerol Biosynthesis TG(14:0/18:4(6Z,9Z,12Z,15Z)/22:4(7Z,10Z,13Z,16Z)) (SMP0072928); De Novo Triacylglycerol Biosynthesis TG(14:0/18:4(6Z,9Z,12Z,15Z)/22:5(4Z,7Z,10Z,13Z,16Z)) (SMP0072929); De Novo Triacylglycerol Biosynthesis TG(14:0/18:4(6Z,9Z,12Z,15Z)/22:5(7Z,10Z,13Z,16Z,19Z)) (SMP0072930); De Novo Triacylglycerol Biosynthesis TG(14:0/18:4(6Z,9Z,12Z,15Z)/22:6(4Z,7Z,10Z,13Z,16Z,19Z)) (SMP0072931); De Novo Triacylglycerol Biosynthesis TG(14:0/18:4(6Z,9Z,12Z,15Z)/24:0) (SMP0072932); De Novo Triacylglycerol Biosynthesis TG(14:0/18:4(6Z,9Z,12Z,15Z)/24:1(15Z)) (SMP0072933); De Novo Triacylglycerol Biosynthesis TG(14:0/20:0/20:0) (SMP0072934); De Novo Triacylglycerol Biosynthesis TG(14:0/20:0/20:1(11Z)) (SMP0072935); De Novo Triacylglycerol Biosynthesis TG(14:0/20:0/20:2(11Z,14Z)) (SMP0072936); De Novo Triacylglycerol Biosynthesis TG(14:0/20:0/20:3(5Z,8Z,11Z)) (SMP0072937); De Novo Triacylglycerol Biosynthesis TG(14:0/20:0/20:3(8Z,11Z,14Z)) (SMP0072938); De Novo Triacylglycerol Biosynthesis TG(14:0/20:0/20:4(5Z,8Z,11Z,14Z)) (SMP0072939); De Novo Triacylglycerol Biosynthesis TG(14:0/20:0/20:4(8Z,11Z,14Z,17Z)) (SMP0072940); De Novo Triacylglycerol Biosynthesis TG(14:0/20:0/20:5(5Z,8Z,11Z,14Z,17Z)) (SMP0072941); De Novo Triacylglycerol Biosynthesis TG(14:0/20:0/22:0) (SMP0072942); De Novo Triacylglycerol Biosynthesis TG(14:0/20:0/22:1(13Z)) (SMP0072943); De Novo Triacylglycerol Biosynthesis TG(14:0/20:0/22:2(13Z,16Z)) (SMP0072944); De Novo Triacylglycerol Biosynthesis TG(14:0/20:0/22:4(7Z,10Z,13Z,16Z)) (SMP0072945); De Novo Triacylglycerol Biosynthesis TG(14:0/20:0/22:5(4Z,7Z,10Z,13Z,16Z)) (SMP0072946); De Novo Triacylglycerol Biosynthesis TG(14:0/20:0/22:5(7Z,10Z,13Z,16Z,19Z)) (SMP0072947); De Novo Triacylglycerol Biosynthesis TG(14:0/20:0/22:6(4Z,7Z,10Z,13Z,16Z,19Z)) (SMP0072948); De Novo Triacylglycerol Biosynthesis TG(14:0/20:0/24:0) (SMP0072949); De Novo Triacylglycerol Biosynthesis TG(14:0/20:0/24:1(15Z)) (SMP0072950); De Novo Triacylglycerol Biosynthesis TG(14:0/20:1(11Z)/20:1(11Z)) (SMP0072951); De Novo Triacylglycerol Biosynthesis TG(14:0/20:1(11Z)/20:2(11Z,14Z)) (SMP0072952); De Novo Triacylglycerol Biosynthesis TG(14:0/20:1(11Z)/20:3(5Z,8Z,11Z)) (SMP0072953); De Novo Triacylglycerol Biosynthesis TG(14:0/20:1(11Z)/20:3(8Z,11Z,14Z)) (SMP0072954); De Novo Triacylglycerol Biosynthesis TG(14:0/20:1(11Z)/20:4(5Z,8Z,11Z,14Z)) (SMP0072955); De Novo Triacylglycerol Biosynthesis TG(14:0/20:1(11Z)/20:4(8Z,11Z,14Z,17Z)) (SMP0072956); De Novo Triacylglycerol Biosynthesis TG(14:0/20:1(11Z)/20:5(5Z,8Z,11Z,14Z,17Z)) (SMP0072957); De Novo Triacylglycerol Biosynthesis TG(14:0/20:1(11Z)/22:0) (SMP0072958); De Novo Triacylglycerol Biosynthesis TG(14:0/20:1(11Z)/22:1(13Z)) (SMP0072959); De Novo Triacylglycerol Biosynthesis TG(14:0/20:1(11Z)/22:2(13Z,16Z)) (SMP0072960); De Novo Triacylglycerol Biosynthesis TG(14:0/20:1(11Z)/22:4(7Z,10Z,13Z,16Z)) (SMP0072961); De Novo Triacylglycerol Biosynthesis TG(14:0/20:1(11Z)/22:5(4Z,7Z,10Z,13Z,16Z)) (SMP0072962); De Novo Triacylglycerol Biosynthesis TG(14:0/20:1(11Z)/22:5(7Z,10Z,13Z,16Z,19Z)) (SMP0072963); De Novo Triacylglycerol Biosynthesis TG(14:0/20:1(11Z)/22:6(4Z,7Z,10Z,13Z,16Z,19Z)) (SMP0072964); De Novo Triacylglycerol Biosynthesis TG(14:0/20:1(11Z)/24:0) (SMP0072965); De Novo Triacylglycerol Biosynthesis TG(14:0/20:1(11Z)/24:1(15Z)) (SMP0072966); De Novo Triacylglycerol Biosynthesis TG(14:0/20:2(11Z,14Z)/20:2(11Z,14Z)) (SMP0072967); De Novo Triacylglycerol Biosynthesis TG(14:0/20:2(11Z,14Z)/20:3(5Z,8Z,11Z)) (SMP0072968); De Novo Triacylglycerol Biosynthesis TG(14:0/20:2(11Z,14Z)/20:3(8Z,11Z,14Z)) (SMP0072969); De Novo Triacylglycerol Biosynthesis TG(14:0/20:2(11Z,14Z)/20:4(5Z,8Z,11Z,14Z)) (SMP0072970); De Novo Triacylglycerol Biosynthesis TG(14:0/20:2(11Z,14Z)/20:4(8Z,11Z,14Z,17Z)) (SMP0072971); De Novo Triacylglycerol Biosynthesis TG(14:0/20:2(11Z,14Z)/20:5(5Z,8Z,11Z,14Z,17Z)) (SMP0072972); De Novo Triacylglycerol Biosynthesis TG(14:0/20:2(11Z,14Z)/22:0) (SMP0072973); De Novo Triacylglycerol Biosynthesis TG(14:0/20:2(11Z,14Z)/22:1(13Z)) (SMP0072974); De Novo Triacylglycerol Biosynthesis TG(14:0/20:2(11Z,14Z)/22:2(13Z,16Z)) (SMP0072975); De Novo Triacylglycerol Biosynthesis TG(14:0/20:2(11Z,14Z)/22:4(7Z,10Z,13Z,16Z)) (SMP0072976); De Novo Triacylglycerol Biosynthesis TG(14:0/20:2(11Z,14Z)/22:5(4Z,7Z,10Z,13Z,16Z)) (SMP0072977); De Novo Triacylglycerol Biosynthesis TG(14:0/20:2(11Z,14Z)/22:5(7Z,10Z,13Z,16Z,19Z)) (SMP0072978); De Novo Triacylglycerol Biosynthesis TG(14:0/20:2(11Z,14Z)/22:6(4Z,7Z,10Z,13Z,16Z,19Z)) (SMP0072979); De Novo Triacylglycerol Biosynthesis TG(14:0/20:2(11Z,14Z)/24:0) (SMP0072980); De Novo Triacylglycerol Biosynthesis TG(14:0/20:2(11Z,14Z)/24:1(15Z)) (SMP0072981); De Novo Triacylglycerol Biosynthesis TG(14:0/20:3(5Z,8Z,11Z)/20:3(5Z,8Z,11Z)) (SMP0072982); De Novo Triacylglycerol Biosynthesis TG(14:0/20:3(5Z,8Z,11Z)/20:3(8Z,11Z,14Z)) (SMP0072983); De Novo Triacylglycerol Biosynthesis TG(14:0/20:3(5Z,8Z,11Z)/20:4(5Z,8Z,11Z,14Z)) (SMP0072984); De Novo Triacylglycerol Biosynthesis TG(14:0/20:3(5Z,8Z,11Z)/20:4(8Z,11Z,14Z,17Z)) (SMP0072985); De Novo Triacylglycerol Biosynthesis TG(14:0/20:3(5Z,8Z,11Z)/20:5(5Z,8Z,11Z,14Z,17Z)) (SMP0072986)